MNXR184246: reaction in the MetaNetX namespace

Reaction: diphosphate + H(+) + AMP + L-isoleucine-(+)-7-isojasmonate = ATP + L-isoleucine + jasmonate
Mass and charge balanced.
Compounds:
- diphosphate (MNXM11; chebi:33019), HO7P2, charge -3, SMILES [H]OP(=O)([O-])OP(=O)([O-])[O-]
- H(+) (MNXM1; mnx:PROTON), H, charge 1, SMILES [H+]
- AMP (MNXM728294; chebi:456215), C10H12N5O7P, charge -2, SMILES NC1=NC=NC2=C1N=CN2[C@@H]1O[C@H](COP(=O)([O-])[O-])[C@@H](O)[C@H]1O
- L-isoleucine-(+)-7-isojasmonate (MNXM9351; chebi:136180), C18H28NO4, charge -1, SMILES CC/C=C\C[C@@H]1C(=O)CC[C@@H]1CC(=O)N[C@H](C(=O)[O-])[C@@H](C)CC
- ATP (MNXM3; chebi:30616), C10H12N5O13P3, charge -4, SMILES NC1=NC=NC2=C1N=CN2[C@@H]1O[C@H](COP(=O)([O-])OP(=O)([O-])OP(=O)([O-])[O-])[C@@H](O)[C@H]1O
- L-isoleucine (MNXM728337; chebi:58045), C6H13NO2, charge 0, SMILES CC[C@H](C)[C@H]([NH3+])C(=O)[O-]
- jasmonate (MNXM733252; chebi:58431), C12H17O3, charge -1, SMILES CC/C=C\C[C@H]1C(=O)CC[C@@H]1CC(=O)[O-]

The same reaction in each source database:
- ModelSEED rxn41782: ATP + L-Isoleucine + Jasmonate = PPi + AMP + 2 H+ + (+)-7-iso-JA-L-Ile
